Protoheme biosynthesis in Acinetobacter baumannii (strain AB0057)

Class: Porphyrin-containing compound metabolism

Sub-pathway: protoheme from protoporphyrin-IX
Step 1 of 1: Ferrochelatase, gene hemH (AB57_0460), UniProt B7I4A8, EC 4.98.1.1
  heme b + 2 H(+) = protoporphyrin IX + Fe(2+) [RHEA:22584]
  Location: Cytoplasm
  Function: Catalyzes the ferrous insertion into protoporphyrin IX.
  Evidence for the pathway: by sequence model
